Receptor: Pcdhac2
Organism: Mus musculus

Ligands in cell-cell communication lists:
- Pcdhac2: listed by CellChatDB v2; PCDH signalling; cell-cell contact; PMID 35253643, 32694982
- Pcdhgb1: listed by NicheNet v1; predicted